Text mining of the figure suggests these Homo sapiens genes: IL25, TSLP, IRF4, NLRP3, IL33, MYD88, GATA3

Caption: The pathogenesis of AR independent of IgE and the regulatory effects of three monomeric compounds (luteolin, calycosin, and formononetin)on the NLRP3/IL-33/ILC2s pathway in treating AR. i: Unlike the traditional pathogenesis of AR, allergens, after disrupting the tight junction proteins of epithelial cells, cause the release of alarmins, such as TSLP, IL-25, and IL-33, as well as inflammatory substances like ROS. These alarmins directly stimulate the differentiation of Th0 cells into Th2 cells and also directly trigger the secretion of Th2-type cytokines from mast cells and basophils, creating an inflammatory environment. ROS, in turn, directly promote the assembly of downstream NLRP3 inflammasomes, leading to the release of IL-18 and IL-1β, which exacerbate the symptoms of AR. In addition, NLRP3 exists independently of the inflammasome in the nucleus of epithelial cells, interacts with IRF4, binds directly to the IL-33-specific promoter, and activates the transcription of IL-33, increasing its expression. IL-33 released from epithelial cells can also synergistically promote the activation of ILC2 cells with alarmins such as IL-25 and TSLP, leading to a series of subsequent inflammatory reactions. ii: Luteolin can inhibit the activation of the NLRP3 inflammasome by preventing ASC oligomerization, thereby reducing the expression of IL-18 and IL-1β. Furthermore, it can block the MAPK and NF-κB pathways to decrease the transcription of IL-33, thereby regulating the NLRP3/IL-33/ILC2s pathway to treat AR. Calycosin can directly inhibit the generation of ROS, interrupting the signaling for the assembly of the NLRP3 inflammasome. Formononetin can downregulate the expression of the IL-33 transcription factor AP-1 to treat AR. It is worth noting that both calycosin and formononetin can promote the repair of the epithelial cell barrier, fundamentally reducing the stimulation of allergens on epithelial cells and the release of inflammatory factors. Created in BioRender. xi, l. (2025) https://BioRender.com/yxemxgb
Paper: The regulatory effects of luteolin, calycosin, and formononetin on the NLRP3/IL-33/ILC2s axis in the treatment of allergic rhinitis: mechanistic analysis and therapeutic potential. Meng Jia, et al. Front Pharmacol. 2025;16(NA). PMC12511068, F2
Pathway figure: Pathogenesis of AR independent of IgE and the regulatory effects of three monomeric compounds (luteolin, calycosin, and formononetin)on the NLRP3/IL-33/ILC2s pathway in treating AR
